# HH
Organism: Homo sapiens
Source: CellChatDB, pathway

Members (8):
- BOC, CDON, DHH, GAS1, HHIP, IHH, LRP2, SHH